# pre-sodorifen synthase
KEGG ortholog K23973
Symbol: sodC
EC: 2.1.1.363

Functional classification:
* KEGG Orthology (KO) > Not Included in Pathway or Brite > Unclassified: metabolism > Enzymes with EC numbers
* Enzymes > 2. Transferases > 2.1  Transferring one-carbon groups > 2.1.1  Methyltransferases > 2.1.1.363  pre-sodorifen synthase

References:
* Domik D et al. Analysis of a new cluster of genes involved in the synthesis of the unique volatile organic compound sodorifen of Serratia plymuthica 4Rx13. FEMS Microbiol Lett 363:fnw139 (2016) doi:10.1093/femsle/fnw139
